Calicheamicin biosynthetic gene cluster (DoBISCUIT) (part 3 of 4)

Organism: Micromonospora echinospora; strain NRRL 15839

- calS10 (Calm_00430, AF497482 52950-52213, -): putative NDP-sugar N-methyltransferase. aminodideoxypentose; 2.3 modification addition of sugar moiety; EC 2.1.1.-
  PMID 12183629: The calicheamicin gene cluster and its iterative type I enediyne PKS. (Science. , 2002) PMID 19058170: Natural-product sugar biosynthesis and enzymatic glycodiversification. (Angew Chem Int Ed Engl. , 2008) Curator's comment: [PMID:12183629] calicheamicin生合成遺伝子クラスターの報告 このORFは、Fig2の生合成clusterにexpected production of four unusual activated nucleotide sugars(S1 to S14)として示されているのみで、本文中特に触れていない。 [PMID:19058170] 天然糖の生合成に関する総論 この論文中で、UDP-alpha-D-glucoseから進む2 step(calS8,calS9)はdTDP-sugar pathwayでは前例のない経路であり、その後の4 step(calS14, calS12, calS13, calS10)はdTDP-sugar pathwayでは共通して保存されている経路であるがUDP-sugar生合成にとってはuniqueであると記述している。 Related Reference ACC Q9ZGH6 NITE Pikro_00100 PmId PMID 9770448: A gene cluster for macrolide antibiotic biosynthesis in Streptomyces venezuelae: architecture of metabolic diversity. (Proc Natl Acad Sci U S A. , 1998) PMID 12119032: Expression, purification, and characterization of two N,N-dimethyltransferases, tylM1 and desVI, involved in the biosynthesis of mycaminose and desosamine. (Biochemistry. , 2002) Curator's comment: Streptomyces venezuelae_desVI N,N-dimethyltransferase --- [PMID: 9770448](1998) 12員環骨格を持つMethymycin and Neomethymycinと、14員環骨格を持つNarbomycin and Pikromycinの生合成で共有されるclusterの同定。 DesVI: N,N-Dimethyltransferase desI, desII, desIII, desIV, desV, desVI, and desVIII はdeoxysugar生合成を担う。 desVI のDeletion/replacement mutationにより、methymycin, neomethymycin, narbomycin, and pikromycinは非産生。それらのaglyconeである10-deoxymethynolide and narbonolideを蓄積。 --- 
- calR8 (Calm_00440, AF497482 53061-53453, +): putative ArsR family transcriptional regulator. 4.1 transcriptional regulator
  PMID 12183629: The calicheamicin gene cluster and its iterative type I enediyne PKS. (Science. , 2002) Curator's comment: calicheamicin生合成遺伝子クラスターの報告 このORFは、Fig2の生合成clusterにて、putative regulatory elements(R1 to R9)と示されているのみ。 本文中では特にふれていない。 Family/Domain FD IPR001845 Curator's comment: [IPR001845] HTH ArsR-type DNA-binding domain (Domain)
- calG1 (Calm_00450, AF497482 54689-53511, -): glycosyltransferase. 3-methoxy-L-rhamnose; 2.3 modification addition of sugar moiety
  PMID 12183629: The calicheamicin gene cluster and its iterative type I enediyne PKS. (Science. , 2002) PMID 16946071: Exploiting the reversibility of natural product glycosyltransferase-catalyzed reactions. (Science. , 2006) PMID 21987796: Complete set of glycosyltransferase structures in the calicheamicin biosynthetic pathway reveals the origin of regiospecificity. (Proc Natl Acad Sci U S A. , 2011) Curator's comment: [PMID:12183629] calicheamicin生合成遺伝子クラスターの報告 このORFは、Fig2の生合成clusterにて、four glycosyltransferase genes (G1 to G4)と示されているのみ。本文中では特にふれていない。 [PMID:16946071] CalG1, CalG4の機能・構造解析 aglyconeにdTDP-beta-L-rhamnoseとCalG1を反応させると、新規化合物が産生する。aglyconeにdTDP-beta-L-rhamnoseのみを反応させると化合物は検出されない。したがって、この反応にはCalG1が必須であることを示した。 また、dTDP-beta-L-rhamnoseをdTDP-alpha-L-rhamnoseに替えて反応させると化合物は検出されないことから、CalG1は立体特異的な転化型のglycosyltransferaseだと判明した。 CalG1のNDP-sugar特異性を22種のdTDP sugarを使って調査。この結果は、CalG1がcalicheamicin rahmnosyltransferaseであり、dTDP-D- and dTDP-L-sugar donorに対してフレキシブルであることを示した。 さらに、CalG1はdTDP存在下でnative calicheamicin 3'-O-methylrhamnosyl unitを効率的に切りはなすことも示した。 [PMID:21987796] calicheamicin生合成に関与するglycosyltransferaseの結晶構造解析
- calS11 (Calm_00460, AF497482 54904-55677, +): dTDP-rhamnose C-3 O-methyltransferase. 3-methoxy-L-rhamnose; 2.3 modification addition of sugar moiety; EC 2.1.1.-
  PMID 12183629: The calicheamicin gene cluster and its iterative type I enediyne PKS. (Science. , 2002) PMID 23662776: Structural and Functional Characterization of CalS11, a TDP-Rhamnose 3'-O-Methyltransferase Involved in Calicheamicin Biosynthesis. (ACS Chem Biol. , 2013) PMID 19058170: Natural-product sugar biosynthesis and enzymatic glycodiversification. (Angew Chem Int Ed Engl. , 2008) PMID 26958582: Loop dynamics of thymidine diphosphate-rhamnose 3'-O-methyltransferase (CalS11), an enzyme in calicheamicin biosynthesis. (Struct Dyn. , 2016) Curator's comment: [PMID:12183629] calicheamicin生合成遺伝子クラスターの報告 このORFは、Fig2の生合成clusterにexpected production of four unusual activated nucleotide sugars(S1 to S14)として示されているのみで、本文中特に触れていない。 --- [PMID:23662776] abstract CalS11の機能解析と結晶構造解析 isotopically-labeled substratesを用いてin vitroで特徴付けを行い、1.55Å resolutionでX線結晶構造解析を行った。CalS11は、dTDP-rhamnose 3'-O-methyltransferaseであることを示した。 --- [PMID:19058170] 天然糖の生合成に関する総論 この論文中で、3-methoxy-L-rhamnoseの生合成経路に関与する3-O-methyltransferaseと記載している。 Related Reference ACC Q9S0P0 NITE Aver_00170 PmId PMID 11451669: Insights about the biosynthesis of the avermectin deoxysugar L-oleandrose through heterologous expression of Streptomyces avermitilis deoxysugar genes in Streptomyces lividans. (Chem Biol. , 2001) Curator's comment: Streptomyces avermitilis_aveBVII [DoBISCUIT]NDP-hexose C-3 O-methyltransferase avrH/aveBVII: dTDP-6-deoxy-L-hexose 3-O-methyltransferase S.lividansでS.avermitilis avrBCDEFGHIを発現させて外因性aglyconeと反応させ
- calC (Calm_00470, AF497482 55857-56402, +): calicheamicin resistance protein. 4.4 resistance
  PMID 12183629: The calicheamicin gene cluster and its iterative type I enediyne PKS. (Science. , 2002) PMID 12970566: Resistance to enediyne antitumor antibiotics by CalC self-sacrifice. (Science. , 2003) PMID 17168523: Structural insight into the self-sacrifice mechanism of enediyne resistance. (ACS Chem Biol. , 2006) Curator's comment: [PMID:12183629(2002)] calicheamicin生合成遺伝子クラスターの報告 このORFは、Fig2の生合成clusterにて、resistance遺伝子としている。本文中とくにふれていない。 [PMID: 登録外 (2000) J. Am. Chem. Soc., 2000, 122 (7), pp 1556-1557] The Gene calC Encodes for a Non-Heme Iron Metalloprotein Responsible for Calicheamicin Self-Resistance in Micromonospora CalCの機能解析論文 calCをcloning, 大腸菌にmaltose binding proteinとcalCをfusionさせた遺伝子(mbp-calC)を導入し、過剰発現させ精製した。 CalCがnon-heme iron metalloproteinであることと、in vitroで準化学量論的な濃縮でDNA切断を抑制出来ることを示した。自己耐性については、調査が必要との記述あり。 [PMID:12970566] CalCの機能解析論文 calCを単独でE.coliに導入し発現、精製している。 MBL assayでDNAの切断をモニターしたところ、calCの濃度依存的であった。他の10員環化合物へのcalCの影響を調べると、namenamicin、shishijimicin AでcalCによる耐性が確認された。 また、calicheamicinとcalCのinteractionはcalicheamicinの濃度が高いほどcalCが分解され2つのペプチドが形成していた。このペプチドの解析からGly113の変異株を作製し、Gly113が耐性に関与することを示した。 [PMID:17168523] abstract CalCの結晶構造解析論文 これまでに研究されてきたDNA-damaging天然産物に結合するタンパク質とは異なり、CalCはsteroidogenic acute regulatory protein (StAR)-related transfer (START) domain superfamilyに属するタンパク質で、START domain foldをもつグループでの初めての報告。 CalCと複合体を形成するcalicheamicinは、耐性メカニズムを元にした酸化的タンパク質分解を開始するため、Gly113から直接hydrogenを抽出するために位置していた。これはCalCの自己犠牲メカニズムと一致していた。さらに、構造解析からCalCがもつDNA-binding領域はend
- calU16 (Calm_00480, AF497482 56411-56959, +): calicheamicin resistance protein. 4.4 resistance
  PMID 12183629: The calicheamicin gene cluster and its iterative type I enediyne PKS. (Science. , 2002) PMID 25079510: Structure-guided functional characterization of enediyne self-sacrifice resistance proteins, CalU16 and CalU19. (ACS Chem Biol. , 2014) Curator's comment: [PMID: 12183629](2002) calicheamicin生合成遺伝子クラスターの報告 このORFは、Fig2の生合成clusterにて、unknown function(U1 to U22)と示されているのみ。本文中では特にふれていない。 --- [PMID: 25079510](2014) 構造ゲノム科学と生化学的特徴づけを用いたCalU16 と CalU19の機能解明。 CalCと類似した構造であり、同様に自己犠牲となるenediyne耐性タンパクである。
- calT4 (Calm_00490, AF497482 58108-57266, -): putative drug resistance ABC transporter permease protein. 4.3 transport
  PMID 12183629: The calicheamicin gene cluster and its iterative type I enediyne PKS. (Science. , 2002) Curator's comment: calicheamicin生合成遺伝子クラスターの報告 このORFは、Fig2の生合成clusterにて、membrane transport(T1 to T7)と示されているのみ。本文中では特にふれていない。 Related Reference ACC O86917 PmId PMID 9696745: A silent ABC transporter isolated from Streptomyces rochei F20 induces multidrug resistance. (J Bacteriol. , 1998) Curator's comment: Streptomyces rochei_ORF2 ORF2 protein Streptomyces rochei F20で、Msr-ORF1とMsr-ORF2は、ABC transporter superfamily のメンバーであるATP-binding proteinとtransmembrane proteinに各々似ていた。msrを破壊しても形質変化は認められず、行った実験条件では発現が検出されず、inducerの発見には至っていない。msrのプロモーター領域をexpressing promoterに入れ替えたプラスミドを作成し、Streptomyces lividans TK21に形質転換させると、薬剤や化学物質(doxorubicin, oleandomycin, erythromycin, tetracycline, spiramycin, streptothricin, tobramycin, novomycin, streptomycin, chloramphenicol, phenol, pentachlorophenol, tetrachlorohydroquinone, ethidium bromide)に抵抗性を示した。 ACC P32011 NITE Adria_00140 PmId PMID 1924314: A bacterial analog of the mdr gene of mammalian tumor cells is present in Streptomyces peucetius, the producer of daunorubicin and doxorubicin. (Proc Natl Acad Sci U S A. , 1991) PMID 9006006: Expression and characterization of DrrA and DrrB proteins of Streptomyces peucetius in Escherichia coli: DrrA is an ATP binding protein. (J Bacteriol. , 1997) PMID 15709779: Biochemical characterization of domains in the membrane subunit DrrB that interact with the ABC subunit DrrA: identification of a conserved moti
- calT5 (Calm_00500, AF497482 59091-58105, -): putative drug resistance ABC transporter ATP-binding protein. 4.3 transport
  PMID 12183629: The calicheamicin gene cluster and its iterative type I enediyne PKS. (Science. , 2002) Curator's comment: calicheamicin生合成遺伝子クラスターの報告 このORFは、Fig2の生合成clusterにて、membrane transport(T1 to T7)と示されているのみ。本文中では特にふれていない。 Related Reference ACC P32010 NITE Adria_00130 PmId PMID 1924314: A bacterial analog of the mdr gene of mammalian tumor cells is present in Streptomyces peucetius, the producer of daunorubicin and doxorubicin. (Proc Natl Acad Sci U S A. , 1991) PMID 9006006: Expression and characterization of DrrA and DrrB proteins of Streptomyces peucetius in Escherichia coli: DrrA is an ATP binding protein. (J Bacteriol. , 1997) PMID 15709779: Biochemical characterization of domains in the membrane subunit DrrB that interact with the ABC subunit DrrA: identification of a conserved motif. (Biochemistry. , 2005) PMID 19063901: Translational coupling controls expression and function of the DrrAB drug efflux pump. (J Mol Biol. , 2009) PMID 20158521: Daunorubicin efflux in Streptomyces peucetius modulates biosynthesis by feedback regulation. (FEMS Microbiol Lett. , 2010) PMID 25721665: Characterization of a novel domain 'GATE' in the ABC protein DrrA and its role in drug efflux by the DrrAB complex. (Biochem Biophys Res Commun. , 2015) Curator's comment: Streptomyces peucetius Daunorubicin/doxorubicin resistance ATP-binding protein drrA [PMID:1924314] DrrAは排出ABC transporterのATP結合タンパク質。Mg2+依存的にATP (or GTP) を結合。 doxorubicin or daunorubicinの添加で活性が上昇。 DrrBはABC-2 type transport
- calT6 (Calm_00510, AF497482 60914-59208, -): putative transporter. 4.3 transport
  PMID 12183629: The calicheamicin gene cluster and its iterative type I enediyne PKS. (Science. , 2002) Curator's comment: calicheamicin生合成遺伝子クラスターの報告 このORFは、Fig2の生合成clusterにて、membrane transport(T1 to T7)と示されているのみ。本文中では特にふれていない。 Related Reference ACC P26906 PmId PMID 1766370: A Bacillus subtilis dipeptide transport system expressed early during sporulation. (Mol Microbiol. , 1991) Curator's comment: Bacillus subtilis Dipeptide-binding protein dppE_dppE 24%id, 4e-27 Bacillus subtilisで、dciA operonがdipeptide transport systemをコードしていることを示唆。dppEはdciAEのSynonym。 Family/Domain FD IPR000914 Curator's comment: [IPR000914] Bacterial extracellular solute-binding protein, family 5 (Domain)
- calO1 (Calm_00520, AF497482 61975-60938, -): putative C-3 O-methyltransferase. orsellinic acid moiety; 3.2 modification methylation; EC 2.1.1.-
  PMID 12183629: The calicheamicin gene cluster and its iterative type I enediyne PKS. (Science. , 2002) PMID 21358050: Structural characterization of CalO1: a putative orsellinic acid methyltransferase in the calicheamicin-biosynthetic pathway. (Acta Crystallogr D Biol Crystallogr. , 2011) Curator's comment: [PMID:12183629] calicheamicin生合成遺伝子クラスターの報告 このORFは、Fig2の生合成clusterにて、CalO1-CalO6がorsellinic acid 生合成遺伝子と示されているのみ。本文中では特にふれていない。 [PMID:21358050] CalO1の機能解析 cofactor (S-adenosylhomocysteine)に結合したCalO1の結晶構造解析論文(2.4 Å resolution)。CalO1とCalO6の立体構造比較を行っている。CalO1とCalO6基質は似たような分子構造を共有していると思われ、基質結合領域のいくつかの残基の違いが基質再配向に影響を与え、その結果2つの酵素間で位置特異性の違いを生むと推定される。 CalO1は結晶構造解析より、O-methyltransferasesのcommon foldを示し、ACP-bound substrateを要求するかもしれないことが示された。CalO1は二つのドメインで構成されN-term domain(Met1-Ala135)は、dimer形成に関与するalpha-helicesを構築し(Phe136-Ala345)、C-term domainはalpha/beta Rossmann foldを導入するsolvent-exposed active siteを含み、主にcofactor/substrate bindingに関与すると示された。 基質C3 hydroxyl基の脱プロトン化に関して、His255のproper orientationを仲介するためのAsp283とGlu310と共にHis255がCalO1の触媒残基であると提案した。
- calE9 (Calm_00530, AF497482 62177-63463, +): putative aminotransferase. 5.1 general function
  PMID 12183629: The calicheamicin gene cluster and its iterative type I enediyne PKS. (Science. , 2002) Curator's comment: calicheamicin生合成遺伝子クラスターの報告 polyketide construction or modificationに関与するORFとしている。機能解析はされていない。 Family/Domain FD IPR000192 Curator's comment: [IPR000192] Aminotransferase, class V/Cysteine desulfurase (Domain)
- IS (Calm_00540, AF497482 64685-63477, -): putative transposase. 5.1 general function
  PMID 12183629: The calicheamicin gene cluster and its iterative type I enediyne PKS. (Science. , 2002) Curator's comment: calicheamicin生合成遺伝子クラスターの報告 このORFは、Fig2の生合成clusterにて、ISと示されているのみ。本文中では特にふれていない。 Family/Domain FD IPR001959, IPR010095, IPR021027 Curator's comment: [IPR001959] Transposase, probable, IS891/IS1136/IS1341 (Domain) [IPR010095] Transposase IS605, OrfB, C-terminal (Domain) [IPR021027] Transposase, putative, helix-turn-helix domain (Domain)
- calT7 (Calm_00550, AF497482 64779-66461, +): putative transporter. 4.3 transport
  PMID 12183629: The calicheamicin gene cluster and its iterative type I enediyne PKS. (Science. , 2002) Curator's comment: calicheamicin生合成遺伝子クラスターの報告 このORFは、Fig2の生合成clusterにて、membrane transport(T1 to T7)と示されているのみ。本文中では特にふれていない。 Family/Domain FD IPR000914 Curator's comment: [IPR000914] Bacterial extracellular solute-binding protein, family 5 (Domain)
- calR9 (Calm_00560, AF497482 66458-67705, +): hypothetical protein. 5.4 hypothetical protein
  PMID 12183629: The calicheamicin gene cluster and its iterative type I enediyne PKS. (Science. , 2002) Curator's comment: calicheamicin生合成遺伝子クラスターの報告 このORFは、Fig2の生合成clusterにて、putative regulatory elements(R1 to R9)と示されているのみ。 本文中では特にふれていない。
- calG2 (Calm_00570, AF497482 68981-67788, -): glycosyltransferase. 4-thio-2,4,6-trideoxy-D-glucose; 2.3 modification addition of sugar moiety
  PMID 12183629: The calicheamicin gene cluster and its iterative type I enediyne PKS. (Science. , 2002) PMID 18721755: Biochemical and structural insights of the early glycosylation steps in calicheamicin biosynthesis. (Chem Biol. , 2008) Curator's comment: [PMID:12183629] calicheamicin生合成遺伝子クラスターの報告 このORFは、Fig2の生合成clusterにて、four glycosyltransferase genes (G1 to G4)として示されているのみ。本文中では特にふれていない。 [PMID:18721755] CalG3, CalG2の機能構造解析 CalG2を大腸菌にて発現、精製。 22種のdTDP-sugar基質を用いて化合物9とcalG2をincubateしたところ、dTDP-4,6-dideoxya-D-glucose(化合物12)でのみ新規産物が得られた。CalG2 acceptor nucleophileがマスクされている化合物8とdTDP-4,6-dideoxy-alpha-D-glucoseはCalG2では触媒できなかったことから、CalG2は化合物9に糖を付加することが出来ると推測。したがって、CalG2は4-deoxy-4-thio-alpha-D-digitoxosyltransferaseであるとしている。
- calS12 (Calm_00580, AF497482 70024-69032, -): putative NDP-sugar C-3 ketoreductase. aminodideoxypentose axial-OH; 2.3 modification addition of sugar moiety
  PMID 12183629: The calicheamicin gene cluster and its iterative type I enediyne PKS. (Science. , 2002) PMID 19058170: Natural-product sugar biosynthesis and enzymatic glycodiversification. (Angew Chem Int Ed Engl. , 2008) Curator's comment: [PMID:12183629] calicheamicin生合成遺伝子クラスターの報告 このORFは、Fig2の生合成clusterにexpected production of four unusual activated nucleotide sugars(S1 to S14)として示されているのみで、本文中特に触れていない。 [PMID:19058170] 天然糖の生合成に関する総論 この論文中で、UDP-alpha-D-glucoseから進む2 step(calS8, calS9)はdTDP-sugar pathwayでは前例のない経路であり、その後の4 step(calS14, calS12, calS13, calS10)はdTDP-sugar pathwayでは共通して保存されている経路であるがUDP-sugar生合成にとってはuniqueであると記述している。 Related Reference ACC Q9XC70 PmId PMID 16448097: A two-stage one-pot enzymatic synthesis of TDP-L-mycarose from thymidine and glucose-1-phosphate. (J Am Chem Soc. , 2006) Curator's comment: Streptomyces fradiae_tylCII(tylC1) NDP-hexose 2,3-enoyl reductase TylCII [PMIDなし]Biosynthesis of Mycarose: Isolation and Characterization of Enzymes Involved in the C-2 Deoxygenation. J Am Chem Soc 1999 TylX3をdTDP-D-glucoseを4,6-dehydrataseで処理した基質と反応するとmaltol産生。これは予測された不安定なdehydration産物の分解の結果であると示唆される。 TylX3にTylC1, NADPHを加えて反応すると、C-3 OH基がaxialなdTDP-2,6-dideoxy-D-glycero-D-glycero-4-hexuloseを産生。 この産物のC-2のHはequatrial positionであることが重水素の取り込みで確認されたので、C-2の立体配置は保持されており、水素化物がNADPHから不安定中間体のC-3 positionへ移されることがほのめかされる。 -- [PMID:16448097](2006) 上記論文の引用あり。